FLO1 (SGD:S000000084)
GO-CAM causal activity model. Organism: Saccharomyces cerevisiae S288C.

Annotated activities:
- FLO1 has D-mannose binding [mutant phenotype: PMID 9851992]
- FLO1 acts in flocculation [mutant phenotype: PMID 19420680]
Other statements:
- FLO1 (located in cell periphery) [high throughput direct assay: PMID 26928762]
- FLO1 (located in fungal-type cell wall) [direct assay: PMID 9483793]